Organism: Chlamydia trachomatis serovar L2b (strain UCH-1/proctitis)

Member: 2-dehydro-3-deoxyphosphooctonate aldolase, gene kdsA (CTLon_0024), UniProt B0BAB0, EC 2.5.1.55
  D-arabinose 5-phosphate + phosphoenolpyruvate + H2O = 3-deoxy-alpha-D-manno-2-octulosonate-8-phosphate + phosphate [RHEA:14053]
  Location: Cytoplasm
  Evidence for the pathway: by sequence model
Member: 3-deoxy-manno-octulosonate cytidylyltransferase, gene kdsB (CTLon_0429), UniProt B0BBG2, EC 2.7.7.38
  3-deoxy-alpha-D-manno-oct-2-ulosonate + CTP = CMP-3-deoxy-beta-D-manno-octulosonate + diphosphate [RHEA:23448]
  Location: Cytoplasm
  Evidence for the pathway: by sequence model

Pathway: lipopolysaccharide biosynthesis (bacterial outer membrane biogenesis) in Chlamydia trachomatis serovar L2b (strain UCH-1/proctitis).
